Protein: RNF20 (ring finger protein 20)
Species: Homo sapiens
Database: PhosphoSitePlus regulatory sites
Protein type: EC 6.3.2.-; EC 6.3.2.19; Ligase; UBIQUITIN LIGASE; Ubiquitin conjugating system; Ubiquitin ligase
UniProt: Q5VTR2

Modified sites with a known effect (2):
- S172 phosphorylation: SSSEEMEsQLQERVE | function: ubiquitination | process: DNA repair, induced | note: induces H2B-K125 ubiquitylation | PMID 21362549
- S553 phosphorylation: QSSASKAsQEDANEI | function: ubiquitination | process: DNA repair, induced | note: induces H2B-K125 ubiquitylation | PMID 21362549
